Data on one enzyme class from the literature (BRENDA)

Natural substrates and products:
- ELS is active in vitro and in vivo with three different prenyl diphosphate substrates forming the marrubiin precursor 9,13-epoxy-labd-14-ene, i.e. reaction of EC 4.2.3.189, manoyl oxide and miltiradiene, reaction of EC 4.2.3.131; Marrubium vulgare [Zerbe 2014]
- (13E)-8alpha-hydroxylabd-13-en-15-yl diphosphate -> manoyl oxide + diphosphate; Marrubium vulgare [Zerbe 2014]

Substrates and products:
- bifunctional enzyme, catalyzing the reaction of (+)-copalyl diphosphate to miltiradiene, EC 4.2.3.131 and, in combination with Nicotinana tabacum CPS2 the synthesis of manoyl oxide; Salvia rosmarinus [Brueckner 2014]
- reaction proceeds via cleavage of the diphosphate group of LPP and subsequent heterocyclic ring closure including the hydroxyl group at C-8; Grindelia hirsutula [Zerbe 2013]
- (13E)-8alpha-hydroxylabd-13-en-15-yl diphosphate -> manoyl oxide + diphosphate; Salvia rosmarinus, Grindelia hirsutula, Plectranthus barbatus [Brueckner 2014, Zerbe 2015, Zerbe 2013, Pateraki 2014]

Function:
- physiological function (TPS2, which synthesizes the intermediate copal-8-ol diphosphate, in combination with TPS3 leads to the stereospecific formation of (13R) manoyl oxide. In extracts from Nicotiana benthamiana coexpressing TPS2 with TPS3, only the (13R) epimer of manoyl oxide is identified, while the combination of TPS1 and TPS3 leads to formation of miltiradiene); Plectranthus barbatus [Pateraki 2014]
- physiological function (TPS2, which synthesizes the intermediate copal-8-ol diphosphate, in combination with TPS4 leads to the stereospecific formation of (13R) manoyl oxide. In extracts from Nicotiana benthamiana coexpressing TPS2 with TPS4, only the (13R) epimer of manoyl oxide is identified, while the combination of TPS1 and TPS4 leads to formation of miltiradiene); Plectranthus barbatus [Pateraki 2014]
- physiological function (coexpression of Nicotiana tabacum CPS2 and isoofrm KSL1 in Nicotiana benthamiana leaves results in the production of manoyl oxide); Salvia rosmarinus [Brueckner 2014]
- physiological function (combination of TPS6 with TPS1 in in vitro and in vivo assays results in formation of manoyl oxide with only traces of epi-manoyl oxide. TPS6 forms abietadiene when coupled with ent-CPS); Grindelia hirsutula [Zerbe 2013]
- physiological function (in vitro, in combination with the copalyl diphosphate-producing CPS3, ELS forms miltiradiene. When coupled with TPS2, ELS converts (13E)-8alpha-hydroxylabd-13-en-15-yl diphosphate into manoyl oxide. The coupled reaction of CPS1 and ELS leads to 80% (13epsilon)-9,13-epoxylabda-14-ene); Marrubium vulgare [Zerbe 2014]
- physiological function (no functional interaction with TPS2); Grindelia hirsutula [Zerbe 2015]

Source tissue:
- expression across all tissues; Plectranthus barbatus [Pateraki 2014]
- transcription in all organs, consisitient with presence of manoyl oxide in leaves and flowers and to lesser extent also in stem and root tissue; Grindelia hirsutula [Zerbe 2015]
- transcripts are mostly detected in the aerial parts of the plant, especially in the leaves. Transcript level is relatively low across all tissues; Plectranthus barbatus [Pateraki 2014]
- flower (transcript level is 4fold higher in leaf compared with flower); Marrubium vulgare [Zerbe 2014]
- leaf (transcript level is 4fold higher in leaf compared with flower); Marrubium vulgare [Zerbe 2014]
- root (low transcript level); Plectranthus barbatus [Pateraki 2014]
- root (root cork cell, high transcript level); Plectranthus barbatus [Pateraki 2014]
- trichome (glandular trichome); Salvia rosmarinus [Brueckner 2014]

Crystal structure:
- ELS belongs to a subgroup of the diTPS TPSe/f clade with unusual betaalpha-domain architecture; Marrubium vulgare [Zerbe 2014]

Cloning:
- expression in Escherichia coli; Marrubium vulgare [Zerbe 2014]

Enzyme: EC 4.2.3.190: manoyl oxide synthase.
MetaCyc pathways: labdane-type diterpenes biosynthesis
Protein:
- Grindelia hirsutula [Zerbe 2015, Zerbe 2013]
- ELS (A0A075FBG7); Marrubium vulgare [Zerbe 2014]
- KSL2 (W8QEG7), KSL1 (W8QMF8) (KSL2 (W8QEG7): cf. EC 4.2.3.131; KSL1 (W8QMF8): cf. EC 4.2.3.131); Salvia rosmarinus [Brueckner 2014]
- X5A2Z7, X5AHD9; Plectranthus barbatus [Pateraki 2014]
Names used:
- ELS; Marrubium vulgare [Zerbe 2014]
- kaurene synthase-like 1; Salvia rosmarinus [Brueckner 2014]
- kaurene synthase-like 2; Salvia rosmarinus [Brueckner 2014]
- KSL1; Salvia rosmarinus [Brueckner 2014]
- KSL2; Salvia rosmarinus [Brueckner 2014]
- TPS3; Plectranthus barbatus [Pateraki 2014]
- TPS4; Grindelia hirsutula, Plectranthus barbatus [Zerbe 2015, Pateraki 2014]
- TPS6; Grindelia hirsutula [Zerbe 2013]

References:
[Brueckner 2014] Brueckner, K.; Bozic, D.; Manzano, D.; Papaefthimiou, D.; Pateraki, I.; Scheler, U.; Ferrer, A.; de Vos, R.C.; Kanellis, A.K.; Tissier, A. Characterization of two genes for the biosynthesis of abietane-type diterpenes in rosemary (Rosmarinus officinalis) glandular trichomes (2014), Phytochemistry, 101, 52-64 .
[Zerbe 2014] Zerbe, P.; Chiang, A.; Dullat, H.; ONeil-Johnson, M.; Starks, C.; Hamberger, B.; Bohlmann, J. Diterpene synthases of the biosynthetic system of medicinally active diterpenoids in Marrubium vulgare (2014), Plant J., 79, 914-927 .
[Zerbe 2015] Zerbe, P.; Rodriguez, S.M.; Mafu, S.; Chiang, A.; Sandhu, H.K.; ONeil-Johnson, M.; Starks, C.M.; Bohlmann, J. Exploring diterpene metabolism in non-model species transcriptome-enabled discovery and functional characterization of labda-7,13E-dienyl diphosphate synthase from Grindelia robusta (2015), Plant J., 83, 783-793 .
[Zerbe 2013] Zerbe, P.; Hamberger, B.; Yuen, M.; Chiang, A.; Sandhu, H.; Madilao, L.; Nguyen, A.; Hamberger, B.; Bach, S.; Bohlmann, J. Gene discovery of modular diterpene metabolism in nonmodel systems (2013), Plant Physiol., 162, 1073-1091 .
[Pateraki 2014] Pateraki, I.; Andersen-Ranberg, J.; Hamberger, B.; Heskes, A.M.; Martens, H.J.; Zerbe, P.; Bach, S.S.; Moller, B.L.; Bohlmann, J.; Hamberger, B. Manoyl oxide (13R), the biosynthetic precursor of forskolin, is synthesized in specialized root cork cells in Coleus forskohlii (2014), Plant Physiol., 164, 1222-1236 .